bovistol B biosynthetic gene cluster (FunBGCs FBGC00627)

Organism: Coprinopsis strossmayeri
Core enzymes: TC (Class1)

Genes, in cluster order
- A: FAD-linked oxidoreductase A
- B: terpene synthase B
- C: aldo-keto reductase C
- D: cytochrome P450 monooxygenase D

References: PMID 32251434, doi:10.1371/journal.pone.0229925